Houser2012_pheromone_Ste12 (BioModels MODEL1204040000)

Publication: PMID 22669614

This model is from the article:
Positive roles for negative regulators in the mating response of yeast.
Houser JR, Ford E, Nagiec MJ, Errede B, Elston TC. Mol Syst Biol 2012 June 5;8:586 22669614 ,
Abstract:
All cells must detect and respond to changes in their environment, often through changes in gene expression. The yeast pheromone pathway has been extensively characterized, and is an ideal system for studying transcriptional regulation. Here we combine computational and experimental approaches to study transcriptional regulation mediated by Ste12, the key transcription factor in the pheromone response. Our mathematical model is able to explain multiple counterintuitive experimental results and led to several novel findings. First, we found that the transcriptional repressors Dig1 and Dig2 positively affect transcription by stabilizing Ste12. This stabilization through protein-protein interactions creates a large pool of Ste12 that is rapidly activated following pheromone stimulation. Second, we found that protein degradation follows saturating kinetics, explaining the long half-life of Ste12 in mutants expressing elevated amounts of Ste12. Finally, our model reveals a novel mechanism for robust perfect adaptation through protein-protein interactions that enhance complex stability. This mechanism allows the transcriptional response to act on a shorter time scale than upstream pathway activity.

Compartments: c0 (size 1)

Species
- T1: initial 0
- TS: initial 0
- TSD1: initial 0
- Ste12B: initial 0
- T1B: initial 0
- S_2: initial 0
- SD1: initial 0
- SD2: initial 0
- SD1D2: initial 0
- Dig2: initial 60.2
- Fus3: initial 0
- FUS1: initial 0
- Ste12: initial 0
- Dig1: initial 150.5
- Fus1: initial 0

Reactions
1. r18: TSD1 + Fus3 <=> T1B + Ste12B + Dig1
   modifiers: TSD1, Fus3
   rate = 0.00166113 * TSD1 * d_tsd1 * (k_p1 * (0.01 + 0.00166113 * Fus3) * 1 / (0.01 + k_p2 + 0.00166113 * Fus3) + k_p3) * c0 * 1 * 1 / KMOLE
   with d_tsd1 = 3.17e-05 second^-1, k_p3 = 0.5 dimensionless
2. r11: (nothing) => T1
   rate = (k_tec1 + kfb2 * P3) * c0 * 1 * 1 / KMOLE
   with k_tec1 = 5e-07 0.001*dimensionless metre^-3 mole second^-1, kfb2 = 2.5e-06 0.001*dimensionless metre^-3 mole second^-1
3. r6: Ste12 + Fus3 <=> Ste12B
   modifiers: Ste12, Fus3
   rate = 0.00166113 * Ste12 * d_s12 * (k_p1 * (0.01 + 0.00166113 * Fus3) * 1 / (0.01 + k_p2 + 0.00166113 * Fus3) + k_p3) * c0 * 1 * 1 / KMOLE
   with d_s12 = 0.0037 second^-1, k_p3 = 0.5 dimensionless
4. r14: SD2 + Fus3 <=> Ste12B + Dig2
   modifiers: SD2, Fus3
   rate = 0.00166113 * SD2 * d_sd2 * (k_p1 * (0.01 + 0.00166113 * Fus3) * 1 / (0.01 + k_p2 + 0.00166113 * Fus3) + k_p3) * c0 * 1 * 1 / KMOLE
   with d_sd2 = 0.00033 second^-1, k_p3 = 0.5 dimensionless
5. r22: TSD1 + Fus3 <=> T1B + SD1
   modifiers: TSD1, Fus3
   rate = 0.00166113 * TSD1 * J2 * (0.01 + 0.00166113 * Fus3) * c0 * 1 * 1 / KMOLE
6. r21: (nothing) => Fus3
   modifier: Fus3
   rate = (I * a + -d_f3 * 0.00166113 * Fus3) * c0 * 1 * 1 / KMOLE
   with a = 0.00166667 0.001*dimensionless metre^-3 mole second^-1, d_f3 = 0.0015 second^-1
7. r16: T1 + Fus3 <=> T1B
   modifiers: Fus3, T1
   rate = (d_tec1 + J1_r16 * (0.01 + 0.00166113 * Fus3)) * 0.00166113 * T1 * c0 * 1 * 1 / KMOLE
   with d_tec1 = 0.0006 second^-1
8. r8: FUS1 <=> Fus1
   modifiers: FUS1, Fus1
   rate = (kpf1 * 0.00166113 * FUS1 + -d_pf1 * 0.00166113 * Fus1) * c0 * 1 * 1 / KMOLE
   with kpf1 = 0.0001 second^-1, d_pf1 = 0.00013 second^-1
9. r3: Ste12 + Dig2 + Fus3 <=> SD2
   modifiers: Ste12, Dig2, SD2, Fus3
   rate = (kc * 0.00166113 * Ste12 * 0.00166113 * Dig2 + -kr_sd2 * 0.00166113 * SD2 + -(0.01 + 0.00166113 * Fus3) * k_a * 0.00166113 * SD2) * c0 * 1 * 1 / KMOLE
   with kr_sd2 = 3.2e-07 second^-1
10. r7: (nothing) => FUS1
   modifier: FUS1
   rate = (kf1 * P2 + -d_mR * 0.00166113 * FUS1) * c0 * 1 * 1 / KMOLE
   with kf1 = 1 0.001*dimensionless metre^-3 mole second^-1, d_mR = 0.00115 second^-1
11. r0: (nothing) => Ste12
   rate = (k_s12 + kfb1 * P1) * c0 * 1 * 1 / KMOLE
   with k_s12 = 2e-05 0.001*dimensionless metre^-3 mole second^-1, kfb1 = 1.7e-05 0.001*dimensionless metre^-3 mole second^-1
12. r1: Ste12 + Ste12 <=> S_2
   modifiers: Ste12, S_2
   rate = (kc * 0.00166113 * Ste12 * 0.00166113 * Ste12 + -0.00166113 * S_2 * d_s) * c0 * 1 * 1 / KMOLE
13. r10: TS + Dig1 + Fus3 <=> TSD1
   modifiers: TS, Dig1, Fus3, TSD1
   rate = (kc * 0.00166113 * TS * 0.00166113 * Dig1 + -(kr_tsd1 + (0.01 + 0.00166113 * Fus3) * k_a) * 0.00166113 * TSD1) * c0 * 1 * 1 / KMOLE
   with kr_tsd1 = 2.23e-06 second^-1
14. r20: TS + Fus3 <=> T1B + Ste12
   modifiers: TS, Fus3
   rate = J2 * 0.00166113 * TS * (0.01 + 0.00166113 * Fus3) * c0 * 1 * 1 / KMOLE
15. r12: S_2 + Fus3 <=> Ste12B + Ste12B
   modifiers: S_2, Fus3
   rate = 0.00166113 * S_2 * d_s2 * (k_p1 * (0.01 + 0.00166113 * Fus3) * 1 / (0.01 + k_p2 + 0.00166113 * Fus3) + k_p3) * c0 * 1 * 1 / KMOLE
   with d_s2 = 0.00083 second^-1, k_p3 = 0.5 dimensionless
16. r19: T1B <=> Ste12B
   modifiers: T1B, Ste12B
   rate = 0.00166113 * T1B * Km_sat * 1 / (0.00166113 * Ste12B + 0.00166113 * T1B + KD_sat) * c0 * 1 * 1 / KMOLE
17. r17: TS + Fus3 <=> T1B + Ste12B
   modifiers: TS, Fus3
   rate = 0.00166113 * TS * d_ts * (k_p1 * (0.01 + 0.00166113 * Fus3) * 1 / (0.01 + k_p2 + 0.00166113 * Fus3) + k_p3) * c0 * 1 * 1 / KMOLE
   with d_ts = 1.12e-05 second^-1, k_p3 = 0.5 dimensionless
18. r4: SD1 + Dig2 + Fus3 <=> SD1D2
   modifiers: SD1, Dig2, SD1D2, Fus3
   rate = (kc * 0.00166113 * SD1 * 0.00166113 * Dig2 + -kr_sd1d2 * 0.00166113 * SD1D2 + -(0.01 + 0.00166113 * Fus3) * k_a * 0.00166113 * SD1D2) * c0 * 1 * 1 / KMOLE
19. r15: Ste12B <=> T1B
   modifiers: Ste12B, T1B
   rate = 0.00166113 * Ste12B * Km_sat * 1 / (0.00166113 * Ste12B + 0.00166113 * T1B + KD_sat) * c0 * 1 * 1 / KMOLE
20. r9: T1 + Ste12 <=> TS + Ste12B
   modifiers: T1, Ste12, TS
   rate = (kc * 0.00166113 * T1 * 0.00166113 * Ste12 + -kr_ts * 0.00166113 * TS) * c0 * 1 * 1 / KMOLE
   with kr_ts = 2.57e-08 second^-1
21. r13: SD1 + Fus3 <=> Dig1 + Ste12B
   modifiers: SD1, Fus3
   rate = 0.00166113 * SD1 * d_sd1 * (k_p1 * (0.01 + 0.00166113 * Fus3) * 1 / (0.01 + k_p2 + 0.00166113 * Fus3) + k_p3) * c0 * 1 * 1 / KMOLE
   with d_sd1 = 0.00074 second^-1, k_p3 = 0.5 dimensionless
22. r5: SD2 + Dig1 + Fus3 <=> SD1D2
   modifiers: SD2, Dig1, SD1D2, Fus3
   rate = (kc * 0.00166113 * SD2 * 0.00166113 * Dig1 + -kr_sd1d2 * 0.00166113 * SD1D2 + -(0.01 + 0.00166113 * Fus3) * k_a * 0.00166113 * SD1D2) * c0 * 1 * 1 / KMOLE
23. r2: Ste12 + Dig1 + Fus3 <=> SD1
   modifiers: Ste12, Dig1, SD1, Fus3
   rate = (kc * 0.00166113 * Ste12 * 0.00166113 * Dig1 + -kr_sd1 * 0.00166113 * SD1 + -(0.01 + 0.00166113 * Fus3) * k_a * 0.00166113 * SD1) * c0 * 1 * 1 / KMOLE
   with kr_sd1 = 1.7e-06 second^-1

Rules and equations
- P1 = 0.00166113 * S_2 * 1 / (0.00166113 * S_2 + 0.00166113 * Ste12 + 0.00166113 * SD1 + KD1)
- P2 = 0.00166113 * S_2 * 1 / (0.00166113 * S_2 + 0.00166113 * Ste12 + 0.00166113 * SD1 + KD3)
- P3 = 0.00166113 * TS * 1 / (0.00166113 * TS + 0.00166113 * TSD1 + KD2)
- k_a = 1.55 * I
- J2 = 0.00145 * I
- J1_r16 = 0.003 * I

Parameters
KMOLE = 0.00166113 1e-21*dimensionless item^-1 mole; d_s = 0.0578 second^-1; kc = 8.33 1000*dimensionless metre^3 mole^-1 second^-1; kr_sd1d2 = 6.13e-08 second^-1; KD1 = 0.0061 0.001*dimensionless metre^-3 mole; KD2 = 0.5 0.001*dimensionless metre^-3 mole; KD3 = 0.32 0.001*dimensionless metre^-3 mole; I = 0 dimensionless; k_p1 = 0.25 dimensionless; k_p5 = 0.01 dimensionless; k_p2 = 0.0085 0.001*dimensionless metre^-3 mole; Km_sat = 5.5e-05 0.001*dimensionless metre^-3 mole second^-1
KD_sat = 0.46 0.001*dimensionless metre^-3 mole